Relations of Homo sapiens MIR222HG in Comparative Toxicogenomics Database, through Pathway Commons

MIR222HG is affected by aristolochic acid A [PMID 33212167]; bisphenol A [PMID 36232920]; methylparaben [PMID 31745603]; propofol [PMID 35238236].